Organism: Chlamydophila pneumoniae AR39
Source: RegPrecise 3
Regulator type: Transcription factor
Regulation mode: repressor
Size: 2 genes in 1 operons
Method: comparative genomics reconstruction; positions are relative to the first gene's start codon

Regulated operons:
- nrdA-nrdB. Sites: TTCCTATATATGGTAG at -212 (score 5.3); TCACTACATATTGGGT at -180 (score 5.4). Genes: nrdA (CP0872): Ribonucleotide reductase of class Ia (aerobic), alpha subunit (EC 1.17.4.1); nrdB (CP0871): Ribonucleotide reductase of class Ia (aerobic), beta subunit (EC 1.17.4.1).

Regulon: NrdR regulon
Biological process: Deoxyribonucleotide biosynthesis
Effector: Deoxyribonucleotides
Regulator family: NrdR
Regulator locus tag: CP0219
Regulog: NrdR - Chlamydiales
